Compound: Lankacidin C
KEGG compound C15758

Properties:
- Formula: C25H33NO7
- Exact mass: 459.2257
- Mol weight: 459.53
- Type: PK
- Organism: Streptomyces rochei (Streptomyces parvullus)

Cross-references:
- PubChem: 47205084
- ChEBI: 80085
- KNApSAcK: C00018701
- PDB-CCD: LC2[PDBj]
- NIKKAJI: J23.569E
